Network: Arsenic to electron transfer in complex II
KEGG network element N01393, Homo sapiens
Type: Env factor

[Definition]
As -- AS3MT >> GSTO1 >> AS3MT -> DMA -| CxII

[Steps]
Step 1: As (Arsenic (V)) is converted or moved to DMA (Dimethylarsinous acid) by AS3MT, then GSTO1, then AS3MT.
Step 2: DMA inhibits CxII (SDHA+SDHB+SDHC+SDHD).

[Perturbants]
- C20296 (As)  Arsenic (V)

[Metabolites]
- Dimethylarsinous acid (C20300)

[Genes]
- AS3MT; arsenite methyltransferase (GeneID 57412)
- GSTO1; glutathione S-transferase omega 1 (GeneID 9446)
- SDHA; succinate dehydrogenase complex flavoprotein subunit A (GeneID 6389)
- SDHB; succinate dehydrogenase complex iron sulfur subunit B (GeneID 6390)
- SDHC; succinate dehydrogenase complex subunit C (GeneID 6391)
- SDHD; succinate dehydrogenase complex subunit D (GeneID 6392)

[Network maps]
- Mitochondrial ROS formation (cancer) (nt06252)

[Pathways]
- Chemical carcinogenesis - reactive oxygen species (hsa05208)

[Diseases]
- Bladder cancer (H00022)
- Non-small cell lung cancer (H00014)
- Small cell lung cancer (H00013)

[References]
- Naranmandura H et al. Mitochondria are the main target organelle for trivalent monomethylarsonous acid (MMA(III))-induced cytotoxicity. Chem Res Toxicol 24:1094-103 (2011) doi:10.1021/tx200156k
